Organism: Homo sapiens
Type: enzyme
EC: 3.1.3.86, 3.1.3.56, 3.1.3.36
Location: Cytoplasm; Peripheral membrane protein; Membrane
General function: Involved in inositol or phosphatidylinositol phosphatase activity
Specific function: Phosphatidylinositol (PtdIns) phosphatase that specifically hydrolyzes the 5-phosphate of phosphatidylinositol-3,4,5-trisphosphate (PtdIns(3,4,5)P3) to produce PtdIns(3,4)P2, thereby negatively regulating the PI3K (phosphoinositide 3-kinase) pathways. Acts as a negative regulator of B-cell antigen receptor signaling. Mediates signaling from the FC-gamma-RIIB receptor (FCGR2B), playing a central role in terminating signal transduction from activating immune/hematopoietic cell receptor systems. Acts as a negative regulator of myeloid cell proliferation/survival and chemotaxis, mast cell degranulation, immune cells homeostasis, integrin alpha-IIb/beta-3 signaling in platelets and JNK signaling in B-cells. Regulates proliferation of osteoclast precursors, macrophage programming, phagocytosis and activation and is required for endotoxin tolerance. Involved in the control of cell-cell junctions, CD32a signaling in neutrophils and modulation of EGF-induced phospholipase C activity. Key regulator of neutrophil migration, by governing the formation of the leading edge and polarization required for chemotaxis. Modulates FCGR3/CD16-mediated cytotoxicity in NK cells. Mediates the activin/TGF-beta-induced apoptosis through its Smad-dependent expression. May also hydrolyze PtdIns(1,3,4,5)P4, and could thus affect the levels of the higher inositol polyphosphates like InsP6.
Domains: SH2 (PF00017), Exo_endo_phos (PF03372)

## Reactions
1-phosphatidyl-1D-myo-inositol 3,4,5-triphosphate + Water = 1-phosphatidyl-1D-myo-inositol 3,4-diphosphate + Phosphate (experimental data)
Phosphatidylinositol-3,4,5-trisphosphate + Water = 1-Phosphatidyl-1D-myo-inositol 3,4-bisphosphate + Phosphate (experimental data; R09827)

## Associated metabolites
Phosphatidylinositol-3,4,5-trisphosphate; PI(16:0/16:0); PI(16:0/16:1(9Z)); PI(16:0/16:2(9Z,12Z)); PI(16:0/18:0); PI(16:0/18:1(11Z)); PI(16:0/18:1(9Z)); PI(16:0/18:2(9Z,12Z)); PI(16:0/20:0); PI(16:0/20:2(11Z,14Z)); PI(16:0/20:3(5Z,8Z,11Z)); PI(16:0/20:3(8Z,11Z,14Z)); PI(16:0/20:4(5Z,8Z,11Z,14Z)); PI(16:0/20:4(8Z,11Z,14Z,17Z)); PI(16:0/22:2(13Z,16Z)); PI(16:0/22:3(10Z,13Z,16Z)); PI(16:0/22:4(10Z,13Z,16Z,19Z)); PI(16:0/22:4(7Z,10Z,13Z,16Z)); PI(16:0/22:5(4Z,7Z,10Z,13Z,16Z)); PI(16:0/22:5(7Z,10Z,13Z,16Z,19Z)); PI(16:1(9Z)/16:0); PI(16:1(9Z)/16:1(9Z)); PI(16:1(9Z)/18:0); PI(16:1(9Z)/18:1(11Z)); PI(16:1(9Z)/18:1(9Z)); PI(16:2(9Z,12Z)/16:0); PI(16:2(9Z,12Z)/18:0); PI(16:2(9Z,12Z)/22:3(10Z,13Z,16Z)); PI(18:0/16:0); PI(18:0/16:1(9Z)); PI(18:0/16:2(9Z,12Z)); PI(18:0/18:0); PI(18:0/18:2(9Z,12Z)); PI(18:0/18:3(6Z,9Z,12Z)); PI(18:0/18:3(9Z,12Z,15Z)); PI(18:0/20:2(11Z,14Z)); PI(18:0/20:3(5Z,8Z,11Z)); PI(18:0/20:3(8Z,11Z,14Z)); PI(18:0/20:4(5Z,8Z,11Z,14Z)); PI(18:0/20:4(8Z,11Z,14Z,17Z)); PI(18:0/22:4(10Z,13Z,16Z,19Z)); PI(18:0/22:4(7Z,10Z,13Z,16Z)); PI(18:0/22:5(4Z,7Z,10Z,13Z,16Z)); PI(18:0/22:5(7Z,10Z,13Z,16Z,19Z)); PI(18:0/22:6(4Z,7Z,10Z,13Z,16Z,19Z)); PI(18:1(11Z)/16:0); PI(18:1(11Z)/16:1(9Z)); PI(18:1(11Z)/18:1(11Z)); PI(18:1(11Z)/18:1(9Z)); PI(18:1(11Z)/18:2(9Z,12Z)); PI(18:1(11Z)/18:3(6Z,9Z,12Z)); PI(18:1(11Z)/18:3(9Z,12Z,15Z)); PI(18:1(11Z)/20:1(11Z)); PI(18:1(11Z)/20:3(5Z,8Z,11Z)); PI(18:1(11Z)/20:3(8Z,11Z,14Z)); PI(18:1(11Z)/20:4(5Z,8Z,11Z,14Z)); PI(18:1(11Z)/20:4(8Z,11Z,14Z,17Z)); PI(18:1(9Z)/16:0); PI(18:1(9Z)/16:1(9Z)); PI(18:1(9Z)/18:1(11Z)); PI(18:1(9Z)/18:1(9Z)); PI(18:1(9Z)/18:2(9Z,12Z)); PI(18:1(9Z)/18:3(6Z,9Z,12Z)); PI(18:1(9Z)/18:3(9Z,12Z,15Z)); PI(18:1(9Z)/20:1(11Z)); PI(18:1(9Z)/20:3(5Z,8Z,11Z)); PI(18:1(9Z)/20:3(8Z,11Z,14Z)); PI(18:1(9Z)/20:4(5Z,8Z,11Z,14Z)); PI(18:1(9Z)/20:4(8Z,11Z,14Z,17Z)); PI(18:2(9Z,12Z)/16:0); PI(18:2(9Z,12Z)/18:0); PI(18:2(9Z,12Z)/18:1(11Z)); PI(18:2(9Z,12Z)/18:1(9Z)); PI(18:2(9Z,12Z)/18:2(9Z,12Z)); PI(18:2(9Z,12Z)/20:0); PI(18:2(9Z,12Z)/20:1(11Z)); PI(18:2(9Z,12Z)/20:2(11Z,14Z)); PI(18:2(9Z,12Z)/20:3(5Z,8Z,11Z)); PI(18:2(9Z,12Z)/20:3(8Z,11Z,14Z)); PI(18:2(9Z,12Z)/22:2(13Z,16Z)); PI(18:2(9Z,12Z)/22:3(10Z,13Z,16Z)); PI(18:3(6Z,9Z,12Z)/18:0); PI(18:3(6Z,9Z,12Z)/18:1(11Z)); PI(18:3(6Z,9Z,12Z)/18:1(9Z)); PI(18:3(6Z,9Z,12Z)/22:3(10Z,13Z,16Z)); PI(18:3(9Z,12Z,15Z)/18:0); PI(18:3(9Z,12Z,15Z)/18:1(11Z)); PI(18:3(9Z,12Z,15Z)/18:1(9Z)); PI(18:3(9Z,12Z,15Z)/22:3(10Z,13Z,16Z)); PI(20:0/16:0); PI(20:0/18:2(9Z,12Z)); PI(20:0/20:3(8Z,11Z,14Z)); PI(20:0/20:4(5Z,8Z,11Z,14Z)); PI(20:1(11Z)/18:1(11Z)); PI(20:1(11Z)/18:1(9Z)); PI(20:1(11Z)/18:2(9Z,12Z)); PI(20:1(11Z)/20:4(5Z,8Z,11Z,14Z)); PI(20:1(11Z)/20:4(8Z,11Z,14Z,17Z)); PI(20:2(11Z,14Z)/16:0); PI(20:2(11Z,14Z)/18:0); PI(20:2(11Z,14Z)/18:2(9Z,12Z)); PI(20:2(11Z,14Z)/20:2(11Z,14Z)); PI(20:3(5Z,8Z,11Z)/16:0); PI(20:3(5Z,8Z,11Z)/18:0); PI(20:3(5Z,8Z,11Z)/18:1(11Z)); PI(20:3(5Z,8Z,11Z)/18:1(9Z)); PI(20:3(5Z,8Z,11Z)/18:2(9Z,12Z)); PI(20:3(5Z,8Z,11Z)/20:3(5Z,8Z,11Z)); PI(20:3(5Z,8Z,11Z)/20:3(8Z,11Z,14Z)); PI(20:3(8Z,11Z,14Z)/16:0); PI(20:3(8Z,11Z,14Z)/18:0); PI(20:3(8Z,11Z,14Z)/18:1(11Z)); PI(20:3(8Z,11Z,14Z)/18:1(9Z)); PI(20:3(8Z,11Z,14Z)/18:2(9Z,12Z)); PI(20:3(8Z,11Z,14Z)/20:3(5Z,8Z,11Z)); PI(20:3(8Z,11Z,14Z)/20:3(8Z,11Z,14Z)); PI(20:4(5Z,8Z,11Z,14Z)/16:0); PI(20:4(5Z,8Z,11Z,14Z)/18:0); PI(20:4(5Z,8Z,11Z,14Z)/18:1(11Z)); PI(20:4(5Z,8Z,11Z,14Z)/18:1(9Z)); PI(20:4(5Z,8Z,11Z,14Z)/20:0); PI(20:4(5Z,8Z,11Z,14Z)/20:1(11Z)); PI(20:4(8Z,11Z,14Z,17Z)/16:0); PI(20:4(8Z,11Z,14Z,17Z)/18:0); PI(20:4(8Z,11Z,14Z,17Z)/18:1(11Z)); PI(20:4(8Z,11Z,14Z,17Z)/18:1(9Z)); PI(20:4(8Z,11Z,14Z,17Z)/20:0); PI(20:4(8Z,11Z,14Z,17Z)/20:1(11Z)); PI(22:2(13Z,16Z)/16:0); PI(22:2(13Z,16Z)/18:2(9Z,12Z)); PI(22:3(10Z,13Z,16Z)/16:0); PI(22:3(10Z,13Z,16Z)/16:2(9Z,12Z)); PI(22:3(10Z,13Z,16Z)/18:2(9Z,12Z)); PI(22:3(10Z,13Z,16Z)/18:3(6Z,9Z,12Z)); PI(22:3(10Z,13Z,16Z)/18:3(9Z,12Z,15Z)); PI(22:4(10Z,13Z,16Z,19Z)/16:0); PI(22:4(10Z,13Z,16Z,19Z)/18:0); PI(22:4(7Z,10Z,13Z,16Z)/16:0); PI(22:4(7Z,10Z,13Z,16Z)/18:0); PI(22:5(4Z,7Z,10Z,13Z,16Z)/16:0); PI(22:5(4Z,7Z,10Z,13Z,16Z)/18:0); PI(22:5(7Z,10Z,13Z,16Z,19Z)/16:0); PI(22:5(7Z,10Z,13Z,16Z,19Z)/18:0); PI(22:6(4Z,7Z,10Z,13Z,16Z,19Z)/18:0); PIP(16:0/22:4(10Z,13Z,16Z,19Z)); PIP(16:0/18:0); PIP(16:0/18:1(11Z)); PIP[3'](16:0/18:1(9Z)); PIP(16:0/18:2(9Z,12Z)); PIP(16:0/20:1(11Z)); PIP(16:0/20:2(11Z,14Z)); PIP(16:0/20:3(5Z,8Z,11Z)); PIP(16:0/20:3(8Z,11Z,14Z)); PIP(16:0/20:4(5Z,8Z,11Z,14Z)); PIP(16:0/20:4(8Z,11Z,14Z,17Z)); PIP(16:0/22:2(13Z,16Z)); PIP(16:0/22:4(7Z,10Z,13Z,16Z)); PIP(16:0/22:5(4Z,7Z,10Z,13Z,16Z)); PIP(16:0/22:5(7Z,10Z,13Z,16Z,19Z)); PIP(16:1(9Z)/16:1(9Z)); PIP(16:1(9Z)/18:0); PIP(16:1(9Z)/18:1(11Z)); PIP(16:1(9Z)/18:1(9Z)); PIP(16:2(9Z,12Z)/16:0); PIP(16:2(9Z,12Z)/18:0); PIP(16:2(9Z,12Z)/22:3(10Z,13Z,16Z)); PIP(18:0/16:0); PIP(18:0/16:1(9Z)); PIP(18:0/16:2(9Z,12Z)); PIP(18:0/18:1(11Z)); PIP(18:0/18:1(9Z)); PIP(18:0/18:2(9Z,12Z)); PIP(18:0/18:3(6Z,9Z,12Z)); PIP(18:0/18:3(9Z,12Z,15Z)); PIP(18:0/20:3(5Z,8Z,11Z)); PIP(18:0/20:3(8Z,11Z,14Z)); PIP(18:0/20:4(5Z,8Z,11Z,14Z)); PIP(18:0/20:4(8Z,11Z,14Z,17Z)); PIP(18:1(11Z)/16:0); PIP(18:1(11Z)/16:1(9Z)); PIP(18:1(11Z)/18:0); PIP(18:1(11Z)/18:1(11Z)); PIP(18:1(11Z)/18:1(9Z)); PIP(18:1(11Z)/18:2(9Z,12Z)); PIP(18:1(11Z)/18:3(6Z,9Z,12Z)); PIP(18:1(11Z)/20:3(5Z,8Z,11Z)); PIP(18:1(11Z)/20:3(8Z,11Z,14Z)); PIP(18:1(11Z)/20:4(5Z,8Z,11Z,14Z)); PIP(18:1(11Z)/20:4(8Z,11Z,14Z,17Z)); PIP(18:1(15Z)/20:1(11Z)); PIP(18:1(9Z)/16:0); PIP(18:1(9Z)/16:1(9Z)); PIP(18:1(9Z)/18:0); PIP(18:1(9Z)/18:1(11Z)); PIP(18:1(9Z)/18:1(9Z)); PIP(18:1(9Z)/18:2(9Z,12Z)); PIP(18:1(9Z)/20:1(11Z)); PIP(18:1(9Z)/20:3(5Z,8Z,11Z)); PIP(18:1(9Z)/20:3(8Z,11Z,14Z)); PIP(18:1(9Z)/20:4(5Z,8Z,11Z,14Z)); PIP(18:1(9Z)/20:4(8Z,11Z,14Z,17Z)); PIP(18:1(9Z)/18:3(6Z,9Z,12Z)); PIP(18:2(9Z,12Z)/16:0); PIP(18:2(9Z,12Z)/18:0); PIP(18:2(9Z,12Z)/18:1(11Z)); PIP(18:2(9Z,12Z)/18:1(9Z)); PIP(18:2(9Z,12Z)/18:2(9Z,12Z)); PIP(18:2(9Z,12Z)/20:0); PIP(18:2(9Z,12Z)/20:1(11Z)); PIP(18:2(9Z,12Z)/20:2(11Z,14Z)); PIP(18:2(9Z,12Z)/20:3(5Z,8Z,11Z)); PIP(18:2(9Z,12Z)/20:3(8Z,11Z,14Z)); PIP(18:3(6Z,9Z,12Z)/18:0); PIP(18:3(6Z,9Z,12Z)/18:1(11Z)); PIP(18:3(6Z,9Z,12Z)/18:1(9Z)); PIP(18:3(9Z,12Z,15Z)/18:0); PIP(20:0/18:2(9Z,12Z)); PIP(20:1(11Z)/16:0); PIP(20:1(11Z)/18:1(11Z)); PIP(20:1(11Z)/18:1(9Z)); PIP(20:1(11Z)/18:2(9Z,12Z)); PIP(20:2(11Z,14Z)/18:0); PIP(20:2(11Z,14Z)/16:0); PIP(20:2(11Z,14Z)/18:2(9Z,12Z)); PIP(20:3(5Z,8Z,11Z)/16:0); PIP(20:3(5Z,8Z,11Z)/18:0); PIP(20:3(5Z,8Z,11Z)/18:1(11Z)); PIP(20:3(5Z,8Z,11Z)/18:1(9Z)); PIP(20:3(5Z,8Z,11Z)/18:2(9Z,12Z)); PIP(20:3(8Z,11Z,14Z)/16:0); PIP(20:3(8Z,11Z,14Z)/18:0); PIP(20:3(8Z,11Z,14Z)/18:1(11Z)); PIP(20:3(8Z,11Z,14Z)/18:1(9Z)); PIP(20:3(8Z,11Z,14Z)/18:2(9Z,12Z)); PIP(20:4(5Z,8Z,11Z,14Z)/16:0); PIP(20:4(5Z,8Z,11Z,14Z)/18:0); PIP(20:4(5Z,8Z,11Z,14Z)/18:1(11Z)); PIP(20:4(5Z,8Z,11Z,14Z)/18:1(9Z)); PIP(20:4(8Z,11Z,14Z,17Z)/16:0); PIP(20:4(8Z,11Z,14Z,17Z)/18:0); PIP(20:4(8Z,11Z,14Z,17Z)/18:1(11Z)); PIP(20:4(8Z,11Z,14Z,17Z)/18:1(9Z)); PIP(22:2(13Z,16Z)/16:0); PIP(22:3(10Z,13Z,16Z)/16:2(9Z,12Z)); PIP(22:4(10Z,13Z,16Z,19Z)/16:0); PIP(22:4(7Z,10Z,13Z,16Z)/16:0); PIP(22:5(4Z,7Z,10Z,13Z,16Z)/16:0); PIP(22:5(7Z,10Z,13Z,16Z,19Z)/16:0); PIP2(16:0/16:0); PIP2(16:0/16:1(9Z)); PIP2(16:0/16:2(9Z,12Z)); PIP2(16:0/18:0); PIP2(16:0/18:1(11Z)); PIP2(16:0/18:1(9Z)); PIP2(16:0/18:2(9Z,12Z)); PIP2(16:0/20:1(11Z)); PIP2(16:0/20:2(11Z,14Z)); PIP2(16:0/20:3(5Z,8Z,11Z)); PIP2(16:0/20:3(8Z,11Z,14Z)); PIP2(16:0/20:4(5Z,8Z,11Z,14Z)); PIP2(16:0/20:4(8Z,11Z,14Z,17Z)); PIP2(16:0/22:2(13Z,16Z)); PIP2(16:0/22:3(10Z,13Z,16Z)); PIP2(16:0/22:4(10Z,13Z,16Z,19Z)); PIP2(16:0/22:4(7Z,10Z,13Z,16Z)); PIP2(16:0/22:5(4Z,7Z,10Z,13Z,16Z)); PIP2(16:0/22:5(7Z,10Z,13Z,16Z,19Z)); PIP2(16:1(9Z)/16:0); PIP2(16:1(9Z)/16:1(9Z)); PIP2(16:1(9Z)/18:0); PIP2(16:1(9Z)/18:1(11Z)); PIP2(16:1(9Z)/18:1(9Z)); PIP2(16:2(9Z,12Z)/16:0); PIP2(16:2(9Z,12Z)/18:0); PIP2(16:2(9Z,12Z)/22:3(10Z,13Z,16Z)); PIP2(18:0/16:0); PIP2(18:0/16:1(9Z)); PIP2(18:0/16:2(9Z,12Z)); PIP2(18:0/18:1(11Z)); PIP2(18:0/18:1(9Z)); PIP2(18:0/18:2(9Z,12Z)); PIP2(18:0/18:3(6Z,9Z,12Z)); PIP2(18:0/18:3(9Z,12Z,15Z)); PIP2(18:0/20:2(11Z,14Z)); PIP2(18:0/20:3(5Z,8Z,11Z)); PIP2(18:0/20:3(8Z,11Z,14Z)); PIP2(18:0/20:4(5Z,8Z,11Z,14Z)); PIP2(18:0/20:4(8Z,11Z,14Z,17Z)); PIP2(18:1(11Z)/16:0); PIP2(18:1(11Z)/16:1(9Z)); PIP2(18:1(11Z)/18:0); PIP2(18:1(11Z)/18:1(11Z)); PIP2(18:1(11Z)/18:1(9Z)); PIP2(18:1(11Z)/18:2(9Z,12Z)); PIP2(18:1(11Z)/18:3(6Z,9Z,12Z)); PIP2(18:1(11Z)/18:3(9Z,12Z,15Z)); PIP2(18:1(11Z)/20:1(11Z)); PIP2(18:1(11Z)/20:3(5Z,8Z,11Z)); PIP2(18:1(11Z)/20:3(8Z,11Z,14Z)); PIP2(18:1(11Z)/20:4(5Z,8Z,11Z,14Z)); PIP2(18:1(11Z)/20:4(8Z,11Z,14Z,17Z)); PIP2(18:1(9Z)/16:0); PIP2(18:1(9Z)/16:1(9Z)); PIP2(18:1(9Z)/18:0); PIP2(18:1(9Z)/18:1(11Z)); PIP2(18:1(9Z)/18:1(9Z)); PIP2(18:1(9Z)/18:2(9Z,12Z)); PIP2(18:1(9Z)/18:3(6Z,9Z,12Z)); PIP2(18:1(9Z)/18:3(9Z,12Z,15Z)); PIP2(18:1(9Z)/20:1(11Z)); PIP2(18:1(9Z)/20:3(5Z,8Z,11Z)); PIP2(18:1(9Z)/20:3(8Z,11Z,14Z)); PIP2(18:1(9Z)/20:4(5Z,8Z,11Z,14Z)); PIP2(18:1(9Z)/20:4(8Z,11Z,14Z,17Z)); PIP2(18:2(9Z,12Z)/16:0); PIP2(18:2(9Z,12Z)/18:0); PIP2(18:2(9Z,12Z)/18:1(11Z)); PIP2(18:2(9Z,12Z)/18:1(9Z)); PIP2(18:2(9Z,12Z)/18:2(9Z,12Z)); PIP2(18:2(9Z,12Z)/20:0); PIP2(18:2(9Z,12Z)/20:1(11Z)); PIP2(18:2(9Z,12Z)/20:2(11Z,14Z)); PIP2(18:2(9Z,12Z)/20:3(5Z,8Z,11Z)); PIP2(18:2(9Z,12Z)/20:3(8Z,11Z,14Z)); PIP2(18:3(6Z,9Z,12Z)/18:0); PIP2(18:3(6Z,9Z,12Z)/18:1(11Z)); PIP2(18:3(6Z,9Z,12Z)/18:1(9Z)); PIP2(18:3(9Z,12Z,15Z)/18:0); PIP2(18:3(9Z,12Z,15Z)/18:1(11Z)); PIP2(18:3(9Z,12Z,15Z)/18:1(9Z)); PIP2(20:0/18:2(9Z,12Z)); PIP2(20:1(11Z)/16:0); PIP2(20:1(11Z)/18:1(11Z)); PIP2(20:1(11Z)/18:1(9Z)); PIP2(20:1(11Z)/18:2(9Z,12Z)); PIP2(20:2(11Z,14Z)/16:0); PIP2(20:2(11Z,14Z)/18:0); PIP2(20:2(11Z,14Z)/18:2(9Z,12Z)); PIP2(20:3(5Z,8Z,11Z)/16:0); PIP2(20:3(5Z,8Z,11Z)/18:0); PIP2(20:3(5Z,8Z,11Z)/18:1(11Z)); PIP2(20:3(5Z,8Z,11Z)/18:1(9Z)); PIP2(20:3(5Z,8Z,11Z)/18:2(9Z,12Z)); PIP2(20:3(8Z,11Z,14Z)/16:0); PIP2(20:3(8Z,11Z,14Z)/18:0); PIP2(20:3(8Z,11Z,14Z)/18:1(11Z)); PIP2(20:3(8Z,11Z,14Z)/18:1(9Z)); PIP2(20:3(8Z,11Z,14Z)/18:2(9Z,12Z)); PIP2(20:4(5Z,8Z,11Z,14Z)/16:0); PIP2(20:4(5Z,8Z,11Z,14Z)/18:0); PIP2(20:4(5Z,8Z,11Z,14Z)/18:1(11Z)); PIP2(20:4(5Z,8Z,11Z,14Z)/18:1(9Z)); PIP2(20:4(8Z,11Z,14Z,17Z)/16:0); PIP2(20:4(8Z,11Z,14Z,17Z)/18:0); PIP2(20:4(8Z,11Z,14Z,17Z)/18:1(11Z)); PIP2(20:4(8Z,11Z,14Z,17Z)/18:1(9Z)); PIP2(22:2(13Z,16Z)/16:0); PIP2(22:3(10Z,13Z,16Z)/16:0); PIP2(22:3(10Z,13Z,16Z)/16:2(9Z,12Z)); PIP2(22:4(10Z,13Z,16Z,19Z)/16:0); PIP2(22:4(7Z,10Z,13Z,16Z)/16:0); PIP2(22:5(4Z,7Z,10Z,13Z,16Z)/16:0); PIP2(22:5(7Z,10Z,13Z,16Z,19Z)/16:0); PIP3(16:0/16:0); PIP3(16:0/16:1(9Z)); PIP3(16:0/18:1(11Z)); PIP3(16:0/18:1(9Z)); PIP3(18:0/16:1(9Z)); PIP3(18:0/18:1(11Z)); PIP3(18:0/18:1(9Z)); PIP3(18:1(11Z)/18:1(11Z)); PIP3(18:1(11Z)/18:1(9Z)); PIP3(18:1(11Z)/20:3(5Z,8Z,11Z)); PIP3(18:1(11Z)/20:3(8Z,11Z,14Z)); PIP3(18:1(9Z)/18:1(11Z)); PIP3(18:1(9Z)/18:1(9Z)); PIP3(18:1(9Z)/20:3(5Z,8Z,11Z)); PIP3(18:1(9Z)/20:3(8Z,11Z,14Z)); PIP3(18:2(9Z,12Z)/20:1(11Z)); Phosphate; Water

## Pathways
B cell receptor signaling pathway (map04662); Fc Epsilon Receptor I Signaling in Mast Cells (SMP00358); Fc epsilon RI signaling pathway (map04664); Fc gamma R-mediated phagocytosis (map04666); Inositol phosphate metabolism (map00562); Joubert syndrome (SMP00582); Phosphatidylinositol Phosphate Metabolism (SMP00463); Phosphatidylinositol signaling system (map04070)

## Gene Ontology
Biological process: phosphatidylinositol biosynthetic process; negative regulation of bone resorption; phosphatidylinositol phosphorylation; leukocyte migration; blood coagulation; apoptotic process; small molecule metabolic process; determination of adult lifespan; positive regulation of apoptotic process; intracellular signal transduction; positive regulation of erythrocyte differentiation; positive regulation of B cell differentiation; negative regulation of signal transduction; negative regulation of osteoclast differentiation; negative regulation of neutrophil differentiation; negative regulation of monocyte differentiation; negative regulation of interleukin-6 biosynthetic process; negative regulation of immune response; negative regulation of B cell proliferation; immunoglobulin mediated immune response; T cell receptor signaling pathway
Cellular component: cortical cytoskeleton; actin filament; plasma membrane; cytosol
Function: phosphatase activity; protein binding; phosphoric ester hydrolase activity; inositol or phosphatidylinositol phosphatase activity; hydrolase activity; catalytic activity; binding; hydrolase activity, acting on ester bonds
Molecular function: phosphatidylinositol trisphosphate phosphatase activity; inositol-4,5-bisphosphate 5-phosphatase activity; inositol-polyphosphate 5-phosphatase activity

## References
PMID 15489334, PMID 15592455, PMID 19608861, PMID 18083107, PMID 8769125, PMID 8874179, PMID 8723348, PMID 9058707, PMID 9108392, PMID 10229804, PMID 10822173, PMID 12421919, PMID 16682172, PMID 12529653

Protein: Phosphatidylinositol 3,4,5-trisphosphate 5-phosphatase 1 (gene INPP5D, UniProt Q92835, HMDBP03787, locus 2q37.1); also called Inositol polyphosphate-5-phosphatase of 145 kDa, SH2 domain-containing inositol phosphatase 1, SH2 domain-containing inositol-5'-phosphatase 1, SHIP-1, SIP-145, hp51CN, p150Ship, SH2 domain-containing inositol 5'-phosphatase 1